# hsa-miR-633

Organism: Homo sapiens
Source: miRTarBase
Content: experimentally tested microRNA to target interactions; genes are those of the organism named

Repressed targets with strong evidence (3):
- CD82 (CD82 molecule): Luciferase reporter assay, Western blotting, qRT-PCR; PMID 33376521
- TGFB1 (transforming growth factor beta 1): Luciferase reporter assay (site CCCCGCCCCGCCCCGCC); PMID 20637737
- HMGA2 (high mobility group AT-hook 2): Luciferase reporter assay, qRT-PCR, Western blot; PMID 27261623

Weak evidence from HITS-CLIP, PMID 23313552 (3):
- ADAM9 (ADAM metallopeptidase domain 9)
- BTG1 (BTG anti-proliferation factor 1)
- SHOC2 (SHOC2 leucine rich repeat scaffold protein)

Weak evidence from HITS-CLIP, PMID 23824327 (8):
ANKFY1, GNB4, GXYLT2, VHL, GPATCH11, CUL4B, LMOD3, SH3GLB1

Weak evidence from HITS-CLIP, PMID 27418678 (1):
SON

Weak evidence from PAR-CLIP, PMID 20371350 (12):
PRC1, DLC1, JUN, MTRNR2L1, BUB3, LRP12, ZWINT, DEK, KIF5B, PTP4A1, MOCS2, MYLIP

Weak evidence from PAR-CLIP, PMID 21572407 (16):
ANGPTL3, CNN3, ENTPD1, FYRD1, GOSR1, KANK1, MAP4K2, MCM4, MIGA1, NAXD, PHC3, PREPL, RNF138, SLC17A5, TRIM33, YRDC

Weak evidence from PAR-CLIP, PMID 22012620 (8):
- FUNDC2 (FUN14 domain containing 2)
- HADHB (hydroxyacyl-CoA dehydrogenase trifunctional multienzyme complex subunit beta)
- HSD17B12 (hydroxysteroid 17-beta dehydrogenase 12)
- MMADHC (metabolism of cobalamin associated D)
- NHLRC2 (NHL repeat containing 2)
- RAB33B (RAB33B, member RAS oncogene family)
- TMEM105 (TMEM105 long non-coding RNA)
- TOP1MT (DNA topoisomerase I mitochondrial)

Weak evidence from PAR-CLIP, PMID 22100165 (3):
- AZIN1 (antizyme inhibitor 1)
- MAGI3 (membrane associated guanylate kinase, WW and PDZ domain containing 3)
- TRAF6 (TNF receptor associated factor 6)

Weak evidence from PAR-CLIP, PMID 22291592 (2):
- IKZF2 (IKAROS family zinc finger 2)
- PARVA (parvin alpha)

Weak evidence from PAR-CLIP, PMID 23446348 (13):
- AMD1 (adenosylmethionine decarboxylase 1)
- ATG12 (autophagy related 12)
- CACNG1 (calcium voltage-gated channel auxiliary subunit gamma 1)
- CEP170 (centrosomal protein 170)
- DDIT3 (DNA damage inducible transcript 3)
- DENND4C (DENN domain containing 4C)
- MRPS10 (mitochondrial ribosomal protein S10)
- NDUFV3 (NADH:ubiquinone oxidoreductase subunit V3)
- NPFFR1 (neuropeptide FF receptor 1)
- PRR14L (proline rich 14 like)
- RAP2A (RAP2A, member of RAS oncogene family)
- SOD2 (superoxide dismutase 2)
- TRIM35 (tripartite motif containing 35)

Weak evidence from PAR-CLIP, PMID 23592263 (5):
UGCG, ZDHHC20, CBX4, ADM, KNL1

Weak evidence from PAR-CLIP, PMID 24398324 (1):
ARL6IP1

Weak evidence from PAR-CLIP, PMID 26701625 (4):
- DDR2 (discoidin domain receptor tyrosine kinase 2)
- NUDT3 (nudix hydrolase 3)
- RNF4 (ring finger protein 4)
- SDE2 (spliceosome associated SDE2)

Weak evidence from PAR-CLIP, PMID 27292025 (3):
KNTC1 NCOA4 ZNF431
